ZFYVE1
Type: protein
Organism: Homo sapiens
Identifier: Q9HBF4
Protein name: Zinc finger FYVE domain-containing protein 1

Curated causal relations that act on it:
1. PIP3 (small molecule) up-regulates ZFYVE1 by chemical activation.
  Evidence (PMID 18725538; Homo sapiens): Dfcp1 contains two fyve domains (thus explaining its pi(3)p binding)